Set: BREAKFIELD_ADJUSTED_XXX-MIR172EX1
Species: Arabidopsis thaliana
Database: PlantGSEA
Description: Predicted and Adjusted targets of ath-miR172e-star according to Breakfield et al., Genome Research 2011.
Collection: other

Genes (13):
- ADC1 (arginine decarboxylase 1)
- ACA11 (autoinhibited Ca2+-ATPase 11)
- MIR172d (ncRNA)
- MIR172c (ncRNA)
- AT4G10970 (ribosome maturation factor)
- NMD3 (nonsense-mediated mRNA decay NMD3 family protein)
- AT4G32420 (Cyclophilin-like peptidyl-prolyl cis-trans isomerase family protein)
- MIR172e (ncRNA)
- MIR172b (ncRNA)
- MIR172a (ncRNA)
- AT5G48830 (phosphoglycolate phosphatase)
- ACA7
- GLR1.3 (glutamate receptor 1.3)
